# rnhB to ylqH operon

Organism: Bacillus subtilis 168
Source: SubtiWiki

Genes in order:
1. rnhB (BSU_16060): RNase HII
2. ylqG (BSU_16070): unknown
3. ylqH (BSU_16080): unknown

Sigma factor: sigD
